Organism: Pseudomonas aeruginosa PAO1
Location: Unknown
General function: ubiquinone biosynthetic process, protein metabolic process, oxidation-reduction process

Gene Ontology:
Process: ubiquinone biosynthetic process; protein metabolic process; oxidation-reduction process

Protein: hypothetical protein (PA0655)